MNXR187667: reaction in the MetaNetX namespace

Reaction: diphosphate (MNXM11) + (1R,3R)-chrysanthemoyl-CoA (MNXM97357) = CoA (MNXM727276) + (R,R)-chrysanthemyl diphosphate (MNXM735087) + H2O (WATER)
Not balanced or not checked.
Compounds:
- diphosphate (MNXM11; chebi:33019), HO7P2, charge -3, SMILES [H]OP(=O)([O-])OP(=O)([O-])[O-]
- (1R,3R)-chrysanthemoyl-CoA (MNXM97357; chebi:143950), C31H46N7O17P3S, charge -4, SMILES CC(C)=C[C@@H]1[C@@H](C(=O)SCCNC(=O)CCNC(=O)[C@H](O)C(C)(C)COP(=O)([O-])OP(=O)([O-])OC[C@H]2O[C@@H](N3C=NC4=C3N=CN=C4N)[C@H](O)[C@@H]2OP(=O)([O-])[O-])C1(C)C
- CoA (MNXM727276; chebi:57287), C21H32N7O16P3S, charge -4, SMILES CC(C)(COP(=O)([O-])OP(=O)([O-])OC[C@H]1O[C@@H](N2C=NC3=C2N=CN=C3N)[C@H](O)[C@@H]1OP(=O)([O-])[O-])[C@@H](O)C(=O)NCCC(=O)NCCS
- (R,R)-chrysanthemyl diphosphate (MNXM735087; chebi:58819), C10H17O7P2, charge -3, SMILES CC(C)=C[C@@H]1[C@@H](COP(=O)([O-])OP(=O)([O-])[O-])C1(C)C
- H2O (WATER; mnx:WATER), H2O, charge 0, SMILES [H]O[H]

The same reaction in each source database:
- ModelSEED rxn47839: H2O + CoA + Chrysanthemyl diphosphate = PPi + 5 H+ + (1R,3R)-chrysanthemoyl CoA
